Ubiquinone biosynthesis in Salmonella schwarzengrund (strain CVM19633)

Class: Cofactor biosynthesis

Member: 4-hydroxybenzoate octaprenyltransferase, gene ubiA (SeSA_A4426), UniProt B4TQQ2, EC 2.5.1.39
  all-trans-octaprenyl diphosphate + 4-hydroxybenzoate = 4-hydroxy-3-(all-trans-octaprenyl)benzoate + diphosphate [RHEA:27782]
  Cofactors: Mg(2+)
  Location: Cell inner membrane; Multi-pass membrane protein
  Evidence for the pathway: by sequence model
Member: Chorismate pyruvate-lyase, gene ubiC (SeSA_A4425), UniProt B4TQQ1, EC 4.1.3.40
  chorismate = 4-hydroxybenzoate + pyruvate [RHEA:16505]
  Location: Cytoplasm
  Evidence for the pathway: by sequence model
Member: Ubiquinone/menaquinone biosynthesis C-methyltransferase UbiE, gene ubiE (SeSA_A4178), UniProt B4TNX9, EC 2.1.1.163, 2.1.1.201
  a 2-demethylmenaquinol + S-adenosyl-L-methionine = a menaquinol + S-adenosyl-L-homocysteine + H(+) [RHEA:42640]
  a 2-methoxy-6-(all-trans-polyprenyl)benzene-1,4-diol + S-adenosyl-L-methionine = a 5-methoxy-2-methyl-3-(all-trans-polyprenyl)benzene-1,4-diol + S-adenosyl-L-homocysteine + H(+) [RHEA:28286]
  Evidence for the pathway: by sequence model
Member: Ubiquinone biosynthesis O-methyltransferase, gene ubiG (SeSA_A2503), UniProt B4TPG0, EC 2.1.1.222, 2.1.1.64
  a 3-demethylubiquinol + S-adenosyl-L-methionine = a ubiquinol + S-adenosyl-L-homocysteine + H(+) [RHEA:44380]
  a 3-(all-trans-polyprenyl)benzene-1,2-diol + S-adenosyl-L-methionine = a 2-methoxy-6-(all-trans-polyprenyl)phenol + S-adenosyl-L-homocysteine + H(+) [RHEA:31411]
  Function: O-methyltransferase that catalyzes the 2 O-methylation steps in the ubiquinone biosynthetic pathway.
  Evidence for the pathway: by sequence model
Regulator: Probable protein kinase UbiB, gene ubiB (SeSA_A4180), UniProt B4TNY1, EC 2.7.-.-
  Location: Cell inner membrane; Multi-pass membrane protein
  Function: Is probably a protein kinase regulator of UbiI activity which is involved in aerobic coenzyme Q (ubiquinone) biosynthesis.
